Reaction: 3-methylbut-2-enoyl-CoA + CO2 + ATP + H2O = 3-methyl-(2E)-glutaconyl-CoA + 2 H(+) + ADP + phosphate
Mass and charge balanced.
Compounds:
- 3-methylbut-2-enoyl-CoA (MNXM1363971; chebi:57344), C26H38N7O17P3S, charge -4, SMILES CC(C)=CC(=O)SCCNC(=O)CCNC(=O)[C@H](O)C(C)(C)COP(=O)([O-])OP(=O)([O-])OC[C@H]1O[C@@H](N2C=NC3=C2N=CN=C3N)[C@H](O)[C@@H]1OP(=O)([O-])[O-]
- CO2 (MNXM13; chebi:16526), CO2, charge 0, SMILES O=C=O
- ATP (MNXM3; chebi:30616), C10H12N5O13P3, charge -4, SMILES NC1=NC=NC2=C1N=CN2[C@@H]1O[C@H](COP(=O)([O-])OP(=O)([O-])OP(=O)([O-])[O-])[C@@H](O)[C@H]1O
- H2O (WATER; mnx:WATER), H2O, charge 0, SMILES [H]O[H]
- 3-methyl-(2E)-glutaconyl-CoA (MNXM1364678; chebi:57346), C27H37N7O19P3S, charge -5, SMILES C/C(=C\C(=O)SCCNC(=O)CCNC(=O)[C@H](O)C(C)(C)COP(=O)([O-])OP(=O)([O-])OC[C@H]1O[C@@H](N2C=NC3=C2N=CN=C3N)[C@H](O)[C@@H]1OP(=O)([O-])[O-])CC(=O)[O-]
- H(+) (MNXM1; mnx:PROTON), H, charge 1, SMILES [H+]
- ADP (MNXM40333; chebi:456216), C10H12N5O10P2, charge -3, SMILES NC1=NC=NC2=C1N=CN2[C@@H]1O[C@H](COP(=O)([O-])OP(=O)([O-])[O-])[C@@H](O)[C@H]1O
- phosphate (MNXM9; chebi:43474), HO4P, charge -2, SMILES [H]OP(=O)([O-])[O-]

The same reaction in each source database:
- ModelSEED: H2O + ATP + CO2 + Dimethylacryloyl-CoA = ADP + Phosphate + 2 H+ + 3-Methylglutaconyl-CoA

Names: rbs_64

Source identifiers: ModelSEED rxn11036
MetaNetX MNXR136434
